Curated chemical-gene interactions, Comparative Toxicogenomics Database
Organism: Bos taurus

Effects on cell and tissue processes:
- [Malathion affects prostaglandin metabolic process] which results in decreased secretion of the compound, in Cervix Uteri, Myocytes, Smooth Muscle (PMID 34343560)

Compound: 15-keto-13,14-dihydroprostaglandin F2alpha (MeSH C008228)
